COPII (Coat Protein 2) Mediated Vesicle Transport
Signed pathway graph from Reactome. Organism: Homo sapiens.
Genes (6): PREB, SAR1B, SEC13, SEC23A, SEC24B, SEC31A

GTP activates or gives rise to (+) Sar1p:GTP Complex; GDP
PREB activates or gives rise to (+) GDP
SEC31A is released or formed from Sar1p:Sec23p:Sec24p:Sec13p:Sec31p Complex
SEC23A is released or formed from Sar1p:Sec23p:Sec24p:Sec13p:Sec31p Complex
SEC13 is released or formed from Sar1p:Sec23p:Sec24p:Sec13p:Sec31p Complex
Sec24 is released or formed from Sar1p:Sec23p:Sec24p:Sec13p:Sec31p Complex
SAR1B is released or formed from Sar1p:Sec23p:Sec24p:Sec13p:Sec31p Complex
Sar1p:GDP Complex is a complex of Sar1p:GTP:Sec23p:Sec24p
Sar1p:GDP Complex activates or gives rise to (+) Sar1p:GTP Complex; GDP
Sar1p:GTP:Sec23p:Sec24p is a complex of Sar1p:GTP Complex, Sec23p:Sec24p Complex
Sec23p:Sec24p Complex is a complex of Sar1p:GTP:Sec23p:Sec24p
phosphate is released or formed from Sar1p:Sec23p:Sec24p:Sec13p:Sec31p Complex, Sar1p:GTP:Sec23p:Sec24p
Sar1p:GTP:Sec23p:Sec24p:Sec13p:Sec31p Complex is a complex of SEC31A, Sar1p:GTP:Sec23p:Sec24p, SEC13
Sar1p:GTP:Sec23p:Sec24p:Sec13p:Sec31p Complex activates or gives rise to (+) Sar1p:Sec23p:Sec24p:Sec13p:Sec31p Complex